1,4-alpha-D-glucan:orthophosphate alpha-D-glucosyltransferase
KEGG reaction R02111

## Equation
Starch + Orthophosphate <=> Amylose + D-Glucose 1-phosphate

## Compounds
- Orthophosphate (C00009, H3PO4)
- D-Glucose 1-phosphate (C00103, C6H13O9P)
- Starch (C00369, (C12H20O10)n)
- Amylose (C00718, (C6H10O5)n)

## Pathways
- Starch and sucrose metabolism (map00500)
- Metabolic pathways (map01100)
- Biosynthesis of secondary metabolites (map01110)

## Modules
- Glycogen degradation, glycogen => glucose-6P (M00855)

## Enzymes
- glycogen phosphorylase (EC 2.4.1.1)

## Orthologs
- glycogen phosphorylase (PYG, glgP, K00688): human PYGB, PYGL, PYGM; budding yeast GPH1; Arabidopsis PHS1, PHS2; E. coli malP, glgP
- 4-alpha-glucanotransferase (malQ, K00705): Arabidopsis DPE2, DPE1; E. coli malQ
- glycogen debranching enzyme (AGL, K01196): human AGL; budding yeast GDB1
- pullulanase (pulA, K01200)
- glycogen debranching enzyme (glgX, K02438): E. coli glgX
- glycogen phosphorylase/synthase (K16153)
- 4-alpha-glucanotransferase (jgt, K22451)

## Comment
- Any one of debranching enzymes () is required.
- Same as: R06185
